Reaction: 1,2-Diacyl-sn-glycerol(20:5(5Z,8Z,11Z,14Z,17Z)/20:5(5Z,8Z,11Z,14Z,17Z)) + (6Z,9Z,12Z)-octadecatrienoyl-CoA = Triacylglycerol (20:5(5Z,8Z,11Z,14Z,17Z)/20:5(5Z,8Z,11Z,14Z,17Z)/18:3(6Z,9Z,12Z)) + CoA
Not balanced or not checked.

The same reaction in each source database:
- BiGG: Coenzyme A + Triacylglycerol (20:5(5Z,8Z,11Z,14Z,17Z)/20:5(5Z,8Z,11Z,14Z,17Z)/18:3(6Z,9Z,12Z)) = Gamma-linolenoyl-CoA + 1,2-Diacyl-sn-glycerol(20:5(5Z,8Z,11Z,14Z,17Z)/20:5(5Z,8Z,11Z,14Z,17Z))

Names: Acyl-CoA: diacylglycerol acyltransferase (20:5(5Z,8Z,11Z,14Z,17Z)/20:5(5Z,8Z,11Z,14Z,17Z)/18:3(6Z,9Z,12Z))

Source identifiers: BiGG ACOADAGAT_EPA_EPA_GLNA_c
MetaNetX MNXR154261
